High-throughput cluster 24
Organism: Saccharomyces cerevisiae S288C
Source: YHTP2008, clusters from affinity purification and mass spectrometry

Subunits:
CKI1
GIN4
HTB2
HTZ1
KAP114
KCC4
NAP1
NIS1
RIM11
YOL070C

Related known complex: Nucleosomal protein complex